Regulator: ketoprofen
Type: chemical
Organism: Homo sapiens
Identifier: CHEBI:6128

Targets:
ketoprofen (chemical) down-regulates the activity of PTGS1 by chemical inhibition. PMID 18667313
ketoprofen (chemical) down-regulates the activity of PTGS2 by chemical inhibition. PMID 18667313